Possible Homo sapiens genes, matched automatically to the figure's text: LARGE1, TNF, IL13

Caption: A. TNF increases leak pathway paracellular permeability via MLCK activation and occludin endocytosis. B. IL-13 increases pore pathway permeability by upregulating claudin-2 expression. See text for details.
Paper: The role of molecular remodeling in differential regulation of tight junction permeability. Jerrold R. Turner, et al. Semin Cell Dev Biol. ;0:204-212. PMC4253049, F4
Pathway figure: The role of molecular remodeling in differential regulation of tight junction permeability
